A mathematical model

145. Ras_slash_CaM_minus_GEF_slash_CaM_minus_GEF_minus_act_minus_ras_2: Ras_slash_CaM_minus_GEF_slash_CaM_minus_GEF_minus_act_minus_ras_slash_CaM_minus_GEF_minus_act_minus_ras_cplx [geometry] => Ras_slash_GTP_minus_Ras [geometry] + Ras_slash_CaM_minus_GEF [geometry]
   rate = k3 * Ras_slash_CaM_minus_GEF_slash_CaM_minus_GEF_minus_act_minus_ras_slash_CaM_minus_GEF_minus_act_minus_ras_cplx
   with k3 = 3e-17 litre second^-1
146. PKA_minus_active_slash_PKA_minus_phosph_minus_GEF_1: Ras_slash_inact_minus_GEF [geometry] + PKA_minus_active [geometry] <=> PKA_minus_active_slash_PKA_minus_phosph_minus_GEF_slash_PKA_minus_phosph_minus_GEF_cplx [geometry]
   rate = k1 * Ras_slash_inact_minus_GEF * PKA_minus_active - k2 * PKA_minus_active_slash_PKA_minus_phosph_minus_GEF_slash_PKA_minus_phosph_minus_GEF_cplx
   with k1 = 9.00004e-15 litre^2 10^-6 mole^-1 second^-1, k2 = 5.4e-14 litre second^-1
   This pathway inhibits Ras when cAMP is elevated. See: Hordijk et al JBC 269:5 3534-3538 1994 Burgering et al EMBO J 12:11 4211-4220 1993 The rates are the same as used in PKA-phosph-I1
147. PKA_minus_active_slash_PKA_minus_phosph_minus_GEF_2: PKA_minus_active_slash_PKA_minus_phosph_minus_GEF_slash_PKA_minus_phosph_minus_GEF_cplx [geometry] => Ras_slash_inact_minus_GEF_star_ [geometry] + PKA_minus_active [geometry]
   rate = k3 * PKA_minus_active_slash_PKA_minus_phosph_minus_GEF_slash_PKA_minus_phosph_minus_GEF_cplx
   with k3 = 1.35e-14 litre second^-1
148. PKA_minus_active_slash_PKA_minus_phosph_minus_I1_1: PP1_slash_I1 [geometry] + PKA_minus_active [geometry] <=> PKA_minus_active_slash_PKA_minus_phosph_minus_I1_slash_PKA_minus_phosph_minus_I1_cplx [geometry]
   rate = k1 * PP1_slash_I1 * PKA_minus_active - k2 * PKA_minus_active_slash_PKA_minus_phosph_minus_I1_slash_PKA_minus_phosph_minus_I1_cplx
   with k1 = 9.00004e-15 litre^2 10^-6 mole^-1 second^-1, k2 = 5.4e-14 litre second^-1
   #s from Bramson et al CRC crit rev Biochem 15:2 93-124. They have a huge list of peptide substrates and I have chosen high-ish rates. These consts give too much PKA activity, so lower Vmax 1/3. Now, k1 = 3e-5, k2 = 36, k3 = 9 (still pretty fast). Also lower Km 1/3 so k1 = 1e-5 Cohen et al FEBS Lett 76:182-86 1977 say rate =30% PKA act on phosphokinase beta.
149. PKA_minus_active_slash_PKA_minus_phosph_minus_I1_2: PKA_minus_active_slash_PKA_minus_phosph_minus_I1_slash_PKA_minus_phosph_minus_I1_cplx [geometry] => PP1_slash_I1_star_ [geometry] + PKA_minus_active [geometry]
   rate = k3 * PKA_minus_active_slash_PKA_minus_phosph_minus_I1_slash_PKA_minus_phosph_minus_I1_cplx
   with k3 = 1.35e-14 litre second^-1
150. PKA_minus_active_slash_phosph_minus_PDE_1: AC_slash_cAMP_minus_PDE [geometry] + PKA_minus_active [geometry] <=> PKA_minus_active_slash_phosph_minus_PDE_slash_phosph_minus_PDE_cplx [geometry]
   rate = k1 * AC_slash_cAMP_minus_PDE * PKA_minus_active - k2 * PKA_minus_active_slash_phosph_minus_PDE_slash_phosph_minus_PDE_cplx
   with k1 = 9.00004e-15 litre^2 10^-6 mole^-1 second^-1, k2 = 5.4e-14 litre second^-1
   Same rates as PKA-phosph-I1
151. PKA_minus_active_slash_phosph_minus_PDE_2: PKA_minus_active_slash_phosph_minus_PDE_slash_phosph_minus_PDE_cplx [geometry] => AC_slash_cAMP_minus_PDE_star_ [geometry] + PKA_minus_active [geometry]
   rate = k3 * PKA_minus_active_slash_phosph_minus_PDE_slash_phosph_minus_PDE_cplx
   with k3 = 1.35e-14 litre second^-1
152. Shc_star__dot_Sos_dot_Grb2_slash_Sos_dot_Ras_GEF_1: Ras_slash_GDP_minus_Ras [geometry] + Shc_star__dot_Sos_dot_Grb2 [geometry] <=> Shc_star__dot_Sos_dot_Grb2_slash_Sos_dot_Ras_GEF_slash_Sos_dot_Ras_GEF_cplx [geometry]
   rate = k1 * Ras_slash_GDP_minus_Ras * Shc_star__dot_Sos_dot_Grb2 - k2 * Shc_star__dot_Sos_dot_Grb2_slash_Sos_dot_Ras_GEF_slash_Sos_dot_Ras_GEF_cplx
   with k1 = 2.97e-16 litre^2 10^-6 mole^-1 second^-1, k2 = 1.2e-16 litre second^-1
153. Shc_star__dot_Sos_dot_Grb2_slash_Sos_dot_Ras_GEF_2: Shc_star__dot_Sos_dot_Grb2_slash_Sos_dot_Ras_GEF_slash_Sos_dot_Ras_GEF_cplx [geometry] => Ras_slash_GTP_minus_Ras [geometry] + Shc_star__dot_Sos_dot_Grb2 [geometry]
   rate = k3 * Shc_star__dot_Sos_dot_Grb2_slash_Sos_dot_Ras_GEF_slash_Sos_dot_Ras_GEF_cplx
   with k3 = 3e-17 litre second^-1
154. EGFR_slash_L_dot_EGFR_slash_phosph_PLC_g_1: PLC_g_slash_Ca_dot_PLC_g [geometry] + EGFR_slash_L_dot_EGFR [geometry] <=> EGFR_slash_L_dot_EGFR_slash_phosph_PLC_g_slash_phosph_PLC_g_cplx [geometry]
   rate = k1 * PLC_g_slash_Ca_dot_PLC_g * EGFR_slash_L_dot_EGFR - k2 * EGFR_slash_L_dot_EGFR_slash_phosph_PLC_g_slash_phosph_PLC_g_cplx
   with k1 = 4.49995e-15 litre^2 10^-6 mole^-1 second^-1, k2 = 1.2e-15 litre second^-1
   Hsu et al JBC 266:1 603-608 1991 Km = 385 +- 100 uM, Vm = 5.1 +-1 pmol/min/ug for PLC-771. Other sites have similar range, but are not stim as much by EGF. k1 = 2.8e-2/385/6e5 = 1.2e-10. Phenomenally slow. But Sherrill and Kyte say turnover # for angiotensin II is 5/min for cell extt, and 2/min for placental. Also see Okada et al for Shc rates which are much faster.
155. EGFR_slash_L_dot_EGFR_slash_phosph_PLC_g_2: EGFR_slash_L_dot_EGFR_slash_phosph_PLC_g_slash_phosph_PLC_g_cplx [geometry] => PLC_g_slash_Ca_dot_PLC_g_star_ [geometry] + EGFR_slash_L_dot_EGFR [geometry]
   rate = k3 * EGFR_slash_L_dot_EGFR_slash_phosph_PLC_g_slash_phosph_PLC_g_cplx
   with k3 = 3e-16 litre second^-1
156. EGFR_slash_L_dot_EGFR_slash_phosph_Shc_1: EGFR_slash_SHC [geometry] + EGFR_slash_L_dot_EGFR [geometry] <=> EGFR_slash_L_dot_EGFR_slash_phosph_Shc_slash_phosph_Shc_cplx [geometry]
   rate = k1 * EGFR_slash_SHC * EGFR_slash_L_dot_EGFR - k2 * EGFR_slash_L_dot_EGFR_slash_phosph_Shc_slash_phosph_Shc_cplx
   with k1 = 1.79995e-15 litre^2 10^-6 mole^-1 second^-1, k2 = 1.2e-15 litre second^-1
   Rates from Okada et al JBC 270:35 pp 20737 1995 Km = 0.70 to 0.85 uM, Vmax = 4.4 to 5.0 pmol/min. Unfortunately the amount of enzyme is not known, the prep is only partially purified. Time course of phosph is max within 30 sec, falls back within 20 min. Ref: Sasaoka et al JBC 269:51 32621 1994. Use k3 = 0.1 based on this tau.
157. EGFR_slash_L_dot_EGFR_slash_phosph_Shc_2: EGFR_slash_L_dot_EGFR_slash_phosph_Shc_slash_phosph_Shc_cplx [geometry] => EGFR_slash_SHC_star_ [geometry] + EGFR_slash_L_dot_EGFR [geometry]
   rate = k3 * EGFR_slash_L_dot_EGFR_slash_phosph_Shc_slash_phosph_Shc_cplx
   with k3 = 3e-16 litre second^-1
158. PLC_g_slash_Ca_dot_PLC_g_slash_PIP2_hydrolysis: PIP2 [geometry] => DAG [geometry] + IP3 [geometry]
   modifier: PLC_g_slash_Ca_dot_PLC_g [geometry] (raises the rate)
   rate = kcat * PLC_g_slash_Ca_dot_PLC_g * PIP2 / (Km + PIP2)
   with kcat = 2.1e-14 litre second^-1, Km = 97.2222 litre^-1 10^-6 mole
   Mainly Homma et al JBC 263:14 1988 pp 6592, but these parms are the Ca-stimulated form. It is not clear whether the enzyme is activated by tyrosine phosphorylation at this point or not. Wahl et al JBC 267:15 10447-10456 1992 say that the Ca_stim and phosph form has 7X higher affinity for substrate than control. This is close to Wahl\'s figure 7, which I am using as reference.
159. PLC_g_slash_Ca_dot_PLC_g_star__slash_PIP2_hydrolysis: PIP2 [geometry] => DAG [geometry] + IP3 [geometry]
   modifier: PLC_g_slash_Ca_dot_PLC_g_star_ [geometry] (raises the rate)
   rate = kcat * PLC_g_slash_Ca_dot_PLC_g_star_ * PIP2 / (Km + PIP2)
   with kcat = 8.55e-14 litre second^-1, Km = 19.7917 litre^-1 10^-6 mole
   Mainly Homma et al JBC 263:14 1988 pp 6592, but these parms are the Ca-stimulated form. It is not clear whether the enzyme is activated by tyrosine phosphorylation at this point or not. Wahl et al JBC 267:15 10447-10456 1992 say that this has 7X higher affinity for substrate than control.
160. CaMKII_slash_tot_CaM_CaMKII_slash_CaM_act_305_1: CaMKII_slash_CaMKII_minus_thr286 [geometry] + CaMKII_slash_tot_CaM_CaMKII [geometry] <=> CaMKII_slash_tot_CaM_CaMKII_slash_CaM_act_305_slash_CaM_act_305_cplx [geometry]
   rate = k1 * CaMKII_slash_CaMKII_minus_thr286 * CaMKII_slash_tot_CaM_CaMKII - k2 * CaMKII_slash_tot_CaM_CaMKII_slash_CaM_act_305_slash_CaM_act_305_cplx
   with k1 = 3.9613e-16 litre^2 10^-6 mole^-1 second^-1, k2 = 3.6e-14 litre second^-1
   Rates from autocamtide phosphorylation, from Hanson and Schulman JBC 267:24 17216-17224 1992. Jan 1 1998: Speed up 12x to match fig 5.
161. CaMKII_slash_tot_CaM_CaMKII_slash_CaM_act_305_2: CaMKII_slash_tot_CaM_CaMKII_slash_CaM_act_305_slash_CaM_act_305_cplx [geometry] => CaMKII_slash_CaMKII_star__star__star_ [geometry] + CaMKII_slash_tot_CaM_CaMKII [geometry]
   rate = k3 * CaMKII_slash_tot_CaM_CaMKII_slash_CaM_act_305_slash_CaM_act_305_cplx
   with k3 = 9e-15 litre second^-1
162. CaMKII_slash_tot_CaM_CaMKII_slash_CaM_act_286_1: CaMKII_slash_CaMKII_minus_CaM [geometry] + CaMKII_slash_tot_CaM_CaMKII [geometry] <=> CaMKII_slash_tot_CaM_CaMKII_slash_CaM_act_286_slash_CaM_act_286_cplx [geometry]
   rate = k1 * CaMKII_slash_CaMKII_minus_CaM * CaMKII_slash_tot_CaM_CaMKII - k2 * CaMKII_slash_tot_CaM_CaMKII_slash_CaM_act_286_slash_CaM_act_286_cplx
   with k1 = 3.30102e-17 litre^2 10^-6 mole^-1 second^-1, k2 = 3e-15 litre second^-1
163. CaMKII_slash_tot_CaM_CaMKII_slash_CaM_act_286_2: CaMKII_slash_tot_CaM_CaMKII_slash_CaM_act_286_slash_CaM_act_286_cplx [geometry] => CaMKII_slash_CaMKII_minus_thr286_star__minus_CaM [geometry] + CaMKII_slash_tot_CaM_CaMKII [geometry]
   rate = k3 * CaMKII_slash_tot_CaM_CaMKII_slash_CaM_act_286_slash_CaM_act_286_cplx
   with k3 = 7.5e-16 litre second^-1
164. CaMKII_slash_tot_autonomous_CaMKII_slash_auton_305_1: CaMKII_slash_CaMKII_minus_thr286 [geometry] + CaMKII_slash_tot_autonomous_CaMKII [geometry] <=> CaMKII_slash_tot_autonomous_CaMKII_slash_auton_305_slash_auton_305_cplx [geometry]
   rate = k1 * CaMKII_slash_CaMKII_minus_thr286 * CaMKII_slash_tot_autonomous_CaMKII - k2 * CaMKII_slash_tot_autonomous_CaMKII_slash_auton_305_slash_auton_305_cplx
   with k1 = 2.57134e-16 litre^2 10^-6 mole^-1 second^-1, k2 = 3.6e-14 litre second^-1
   See Hanson and Schulman again, for afterburst rates of phosph.
165. CaMKII_slash_tot_autonomous_CaMKII_slash_auton_305_2: CaMKII_slash_tot_autonomous_CaMKII_slash_auton_305_slash_auton_305_cplx [geometry] => CaMKII_slash_CaMKII_star__star__star_ [geometry] + CaMKII_slash_tot_autonomous_CaMKII [geometry]
   rate = k3 * CaMKII_slash_tot_autonomous_CaMKII_slash_auton_305_slash_auton_305_cplx
   with k3 = 9e-15 litre second^-1
166. CaMKII_slash_tot_autonomous_CaMKII_slash_auton_286_1: CaMKII_slash_CaMKII_minus_CaM [geometry] + CaMKII_slash_tot_autonomous_CaMKII [geometry] <=> CaMKII_slash_tot_autonomous_CaMKII_slash_auton_286_slash_auton_286_cplx [geometry]
   rate = k1 * CaMKII_slash_CaMKII_minus_CaM * CaMKII_slash_tot_autonomous_CaMKII - k2 * CaMKII_slash_tot_autonomous_CaMKII_slash_auton_286_slash_auton_286_cplx
   with k1 = 2.14285e-17 litre^2 10^-6 mole^-1 second^-1, k2 = 3e-15 litre second^-1
167. CaMKII_slash_tot_autonomous_CaMKII_slash_auton_286_2: CaMKII_slash_tot_autonomous_CaMKII_slash_auton_286_slash_auton_286_cplx [geometry] => CaMKII_slash_CaMKII_minus_thr286_star__minus_CaM [geometry] + CaMKII_slash_tot_autonomous_CaMKII [geometry]
   rate = k3 * CaMKII_slash_tot_autonomous_CaMKII_slash_auton_286_slash_auton_286_cplx
   with k3 = 7.5e-16 litre second^-1
168. PP1_minus_active_slash_Deph_minus_thr286_1: CaMKII_slash_CaMKII_minus_thr286_star__minus_CaM [geometry] + PP1_minus_active [geometry] <=> PP1_minus_active_slash_Deph_minus_thr286_slash_Deph_minus_thr286_cplx [geometry]
   rate = k1 * CaMKII_slash_CaMKII_minus_thr286_star__minus_CaM * PP1_minus_active - k2 * PP1_minus_active_slash_Deph_minus_thr286_slash_Deph_minus_thr286_cplx
   with k1 = 5.14796e-16 litre^2 10^-6 mole^-1 second^-1, k2 = 2.1e-15 litre second^-1
   The rates are from Stralfors et al Eur J Biochem 149 295-303 giving Vmax = 5.7 umol/min giving k3 = 3.5/sec and k2 = 14. Foulkes et al Eur J Biochem 132 309-313 1983 give Km = 5.1 uM so k1 becomes 5.72e-6 Simonelli 1984 (Grad Thesis, CUNY) showed that other substrates are about 1/10 rate of phosphorylase a, so we reduce k1,k2,k3 by 10 to 5.72e-7, 1.4, 0.35
169. PP1_minus_active_slash_Deph_minus_thr286_2: PP1_minus_active_slash_Deph_minus_thr286_slash_Deph_minus_thr286_cplx [geometry] => CaMKII_slash_CaMKII_minus_CaM [geometry] + PP1_minus_active [geometry]
   rate = k3 * PP1_minus_active_slash_Deph_minus_thr286_slash_Deph_minus_thr286_cplx
   with k3 = 5.25e-16 litre second^-1
170. PP1_minus_active_slash_Deph_minus_thr306_1: CaMKII_slash_CaMK_minus_thr306 [geometry] + PP1_minus_active [geometry] <=> PP1_minus_active_slash_Deph_minus_thr306_slash_Deph_minus_thr306_cplx [geometry]
   rate = k1 * CaMKII_slash_CaMK_minus_thr306 * PP1_minus_active - k2 * PP1_minus_active_slash_Deph_minus_thr306_slash_Deph_minus_thr306_cplx
   with k1 = 5.14796e-16 litre^2 10^-6 mole^-1 second^-1, k2 = 2.1e-15 litre second^-1
   See Cohen et al
171. PP1_minus_active_slash_Deph_minus_thr306_2: PP1_minus_active_slash_Deph_minus_thr306_slash_Deph_minus_thr306_cplx [geometry] => CaMKII_slash_CaMKII [geometry] + PP1_minus_active [geometry]
   rate = k3 * PP1_minus_active_slash_Deph_minus_thr306_slash_Deph_minus_thr306_cplx
   with k3 = 5.25e-16 litre second^-1
172. PP1_minus_active_slash_Deph_minus_thr286c_1: CaMKII_slash_CaMKII_star__star__star_ [geometry] + PP1_minus_active [geometry] <=> PP1_minus_active_slash_Deph_minus_thr286c_slash_Deph_minus_thr286c_cplx [geometry]
   rate = k1 * CaMKII_slash_CaMKII_star__star__star_ * PP1_minus_active - k2 * PP1_minus_active_slash_Deph_minus_thr286c_slash_Deph_minus_thr286c_cplx
   with k1 = 5.14796e-16 litre^2 10^-6 mole^-1 second^-1, k2 = 2.1e-15 litre second^-1
173. PP1_minus_active_slash_Deph_minus_thr286c_2: PP1_minus_active_slash_Deph_minus_thr286c_slash_Deph_minus_thr286c_cplx [geometry] => CaMKII_slash_CaMK_minus_thr306 [geometry] + PP1_minus_active [geometry]
   rate = k3 * PP1_minus_active_slash_Deph_minus_thr286c_slash_Deph_minus_thr286c_cplx
   with k3 = 5.25e-16 litre second^-1
174. PP1_minus_active_slash_Deph_thr286b_1: CaMKII_slash_CaMKII_minus_thr286 [geometry] + PP1_minus_active [geometry] <=> PP1_minus_active_slash_Deph_thr286b_slash_Deph_thr286b_cplx [geometry]
   rate = k1 * CaMKII_slash_CaMKII_minus_thr286 * PP1_minus_active - k2 * PP1_minus_active_slash_Deph_thr286b_slash_Deph_thr286b_cplx
   with k1 = 5.14796e-16 litre^2 10^-6 mole^-1 second^-1, k2 = 2.1e-15 litre second^-1
175. PP1_minus_active_slash_Deph_thr286b_2: PP1_minus_active_slash_Deph_thr286b_slash_Deph_thr286b_cplx [geometry] => CaMKII_slash_CaMKII [geometry] + PP1_minus_active [geometry]
   rate = k3 * PP1_minus_active_slash_Deph_thr286b_slash_Deph_thr286b_cplx
   with k3 = 5.25e-16 litre second^-1
176. CaM_po_Ca_pc_n_minus_CaNAB_slash_dephosph_neurogranin_1: CaM_slash_neurogranin_star_ [geometry] + CaM_po_Ca_pc_n_minus_CaNAB [geometry] <=> CaM_po_Ca_pc_n_minus_CaNAB_slash_dephosph_neurogranin_slash_dephosph_neurogranin_cplx [geometry]
   rate = k1 * CaM_slash_neurogranin_star_ * CaM_po_Ca_pc_n_minus_CaNAB - k2 * CaM_po_Ca_pc_n_minus_CaNAB_slash_dephosph_neurogranin_slash_dephosph_neurogranin_cplx
   with k1 = 5.00404e-16 litre^2 10^-6 mole^-1 second^-1, k2 = 4.005e-15 litre second^-1
   From Seki et al ABB 316(2):673-679
177. CaM_po_Ca_pc_n_minus_CaNAB_slash_dephosph_neurogranin_2: CaM_po_Ca_pc_n_minus_CaNAB_slash_dephosph_neurogranin_slash_dephosph_neurogranin_cplx [geometry] => CaM_slash_neurogranin [geometry] + CaM_po_Ca_pc_n_minus_CaNAB [geometry]
   rate = k3 * CaM_po_Ca_pc_n_minus_CaNAB_slash_dephosph_neurogranin_slash_dephosph_neurogranin_cplx
   with k3 = 1.005e-15 litre second^-1
178. CaM_po_Ca_pc_n_minus_CaNAB_slash_dephosph_inhib1_1: PP1_slash_I1_star_ [geometry] + CaM_po_Ca_pc_n_minus_CaNAB [geometry] <=> CaM_po_Ca_pc_n_minus_CaNAB_slash_dephosph_inhib1_slash_dephosph_inhib1_cplx [geometry]
   rate = k1 * PP1_slash_I1_star_ * CaM_po_Ca_pc_n_minus_CaNAB - k2 * CaM_po_Ca_pc_n_minus_CaNAB_slash_dephosph_inhib1_slash_dephosph_inhib1_cplx
   with k1 = 5.13e-16 litre^2 10^-6 mole^-1 second^-1, k2 = 2.04e-15 litre second^-1
179. CaM_po_Ca_pc_n_minus_CaNAB_slash_dephosph_inhib1_2: CaM_po_Ca_pc_n_minus_CaNAB_slash_dephosph_inhib1_slash_dephosph_inhib1_cplx [geometry] => PP1_slash_I1 [geometry] + CaM_po_Ca_pc_n_minus_CaNAB [geometry]
   rate = k3 * CaM_po_Ca_pc_n_minus_CaNAB_slash_dephosph_inhib1_slash_dephosph_inhib1_cplx
   with k3 = 5.1e-16 litre second^-1
180. CaM_po_Ca_pc_n_minus_CaNAB_slash_dephosph_minus_PP1_minus_I_star__1: PP1_slash_PP1_minus_I1_star_ [geometry] + CaM_po_Ca_pc_n_minus_CaNAB [geometry] <=> CaM_po_Ca_pc_n_minus_CaNAB_slash_dephosph_minus_PP1_minus_I_star__slash_dephosph_minus_PP1_minus_I_star__cplx [geometry]
   rate = k1 * PP1_slash_PP1_minus_I1_star_ * CaM_po_Ca_pc_n_minus_CaNAB - k2 * CaM_po_Ca_pc_n_minus_CaNAB_slash_dephosph_minus_PP1_minus_I_star__slash_dephosph_minus_PP1_minus_I_star__cplx
   with k1 = 5.13e-16 litre^2 10^-6 mole^-1 second^-1, k2 = 2.04e-15 litre second^-1
181. CaM_po_Ca_pc_n_minus_CaNAB_slash_dephosph_minus_PP1_minus_I_star__2: CaM_po_Ca_pc_n_minus_CaNAB_slash_dephosph_minus_PP1_minus_I_star__slash_dephosph_minus_PP1_minus_I_star__cplx [geometry] => PP1_slash_PP1_minus_I1 [geometry] + CaM_po_Ca_pc_n_minus_CaNAB [geometry]
   rate = k3 * CaM_po_Ca_pc_n_minus_CaNAB_slash_dephosph_minus_PP1_minus_I_star__slash_dephosph_minus_PP1_minus_I_star__cplx
   with k3 = 5.1e-16 litre second^-1
182. PP2A_slash_PP2A_minus_dephosph_minus_I1_1: PP1_slash_I1_star_ [geometry] + PP2A [geometry] <=> PP2A_slash_PP2A_minus_dephosph_minus_I1_slash_PP2A_minus_dephosph_minus_I1_cplx [geometry]
   rate = k1 * PP1_slash_I1_star_ * PP2A - k2 * PP2A_slash_PP2A_minus_dephosph_minus_I1_slash_PP2A_minus_dephosph_minus_I1_cplx
   with k1 = 5.94e-15 litre^2 10^-6 mole^-1 second^-1, k2 = 3.75e-14 litre second^-1
   PP2A does most of the dephosph of I1 at basal Ca levels. See the review by Cohen in Ann Rev Biochem 1989. For now, lets halve Km. k1 was 3.3e-6, now 6.6e-6
183. PP2A_slash_PP2A_minus_dephosph_minus_I1_2: PP2A_slash_PP2A_minus_dephosph_minus_I1_slash_PP2A_minus_dephosph_minus_I1_cplx [geometry] => PP1_slash_I1 [geometry] + PP2A [geometry]
   rate = k3 * PP2A_slash_PP2A_minus_dephosph_minus_I1_slash_PP2A_minus_dephosph_minus_I1_cplx
   with k3 = 9e-15 litre second^-1
184. PP2A_slash_PP2A_minus_dephosph_minus_PP1_minus_I_star__1: PP1_slash_PP1_minus_I1_star_ [geometry] + PP2A [geometry] <=> PP2A_slash_PP2A_minus_dephosph_minus_PP1_minus_I_star__slash_PP2A_minus_dephosph_minus_PP1_minus_I_star__cplx [geometry]
   rate = k1 * PP1_slash_PP1_minus_I1_star_ * PP2A - k2 * PP2A_slash_PP2A_minus_dephosph_minus_PP1_minus_I_star__slash_PP2A_minus_dephosph_minus_PP1_minus_I_star__cplx
   with k1 = 5.94e-15 litre^2 10^-6 mole^-1 second^-1, k2 = 3.75e-14 litre second^-1
   k1 changed from 3.3e-6 to 6.6e-6
185. PP2A_slash_PP2A_minus_dephosph_minus_PP1_minus_I_star__2: PP2A_slash_PP2A_minus_dephosph_minus_PP1_minus_I_star__slash_PP2A_minus_dephosph_minus_PP1_minus_I_star__cplx [geometry] => PP1_slash_PP1_minus_I1 [geometry] + PP2A [geometry]
   rate = k3 * PP2A_slash_PP2A_minus_dephosph_minus_PP1_minus_I_star__slash_PP2A_minus_dephosph_minus_PP1_minus_I_star__cplx
   with k3 = 9e-15 litre second^-1
186. CaNAB_minus_Ca4_slash_dephosph_inhib1_noCaM_1: PP1_slash_I1_star_ [geometry] + CaNAB_minus_Ca4 [geometry] <=> CaNAB_minus_Ca4_slash_dephosph_inhib1_noCaM_slash_dephosph_inhib1_noCaM_cplx [geometry]
   rate = k1 * PP1_slash_I1_star_ * CaNAB_minus_Ca4 - k2 * CaNAB_minus_Ca4_slash_dephosph_inhib1_noCaM_slash_dephosph_inhib1_noCaM_cplx
   with k1 = 5.13e-17 litre^2 10^-6 mole^-1 second^-1, k2 = 2.04e-16 litre second^-1
   The rates here are so slow I do not know if we should even bother with this enz reacn. These numbers are from Liu and Storm. Other refs suggest that the Km stays the same but the Vmax goes to 10% of the CaM stim levels. Prev: k1=2.2e-9, k2 = 0.0052, k3 = 0.0013 New : k1=5.7e-8, k2=.136, k3=.034
187. CaNAB_minus_Ca4_slash_dephosph_inhib1_noCaM_2: CaNAB_minus_Ca4_slash_dephosph_inhib1_noCaM_slash_dephosph_inhib1_noCaM_cplx [geometry] => PP1_slash_I1 [geometry] + CaNAB_minus_Ca4 [geometry]
   rate = k3 * CaNAB_minus_Ca4_slash_dephosph_inhib1_noCaM_slash_dephosph_inhib1_noCaM_cplx
   with k3 = 5.1e-17 litre second^-1
188. AC_slash_AC1_minus_CaM_slash_kenz: AC_slash_ATP [geometry] => cAMP [geometry]
   modifier: AC_slash_AC1_minus_CaM [geometry] (raises the rate)
   rate = kcat * AC_slash_AC1_minus_CaM * AC_slash_ATP / (Km + AC_slash_ATP)
   with kcat = 2.7e-14 litre second^-1, Km = 20 litre^-1 10^-6 mole
189. AC_slash_AC2_star__slash_kenz: AC_slash_ATP [geometry] => cAMP [geometry]
   modifier: AC_slash_AC2_star_ [geometry] (raises the rate)
   rate = kcat * AC_slash_AC2_star_ * AC_slash_ATP / (Km + AC_slash_ATP)
   with kcat = 1.05e-14 litre second^-1, Km = 20.1153 litre^-1 10^-6 mole
   Reduced Km to match expt data for basal activation of AC2 by PKC. Now k1 = 2.9e-6, k2 = 72, k3 = 18
190. AC_slash_AC2_minus_Gs_slash_kenz: AC_slash_ATP [geometry] => cAMP [geometry]
   modifier: AC_slash_AC2_minus_Gs [geometry] (raises the rate)
   rate = kcat * AC_slash_AC2_minus_Gs * AC_slash_ATP / (Km + AC_slash_ATP)
   with kcat = 2.7e-14 litre second^-1, Km = 20 litre^-1 10^-6 mole
191. AC_slash_AC1_minus_Gs_slash_kenz: AC_slash_ATP [geometry] => cAMP [geometry]
   modifier: AC_slash_AC1_minus_Gs [geometry] (raises the rate)
   rate = kcat * AC_slash_AC1_minus_Gs * AC_slash_ATP / (Km + AC_slash_ATP)
   with kcat = 2.7e-14 litre second^-1, Km = 20 litre^-1 10^-6 mole
192. AC_slash_AC2_star__minus_Gs_slash_kenz: AC_slash_ATP [geometry] => cAMP [geometry]
   modifier: AC_slash_AC2_star__minus_Gs [geometry] (raises the rate)
   rate = kcat * AC_slash_AC2_star__minus_Gs * AC_slash_ATP / (Km + AC_slash_ATP)
   with kcat = 8.1e-14 litre second^-1, Km = 60 litre^-1 10^-6 mole
193. AC_slash_cAMP_minus_PDE_slash_PDE_1: cAMP [geometry] + AC_slash_cAMP_minus_PDE [geometry] <=> AC_slash_cAMP_minus_PDE_slash_PDE_slash_PDE_cplx [geometry]
   rate = k1 * cAMP * AC_slash_cAMP_minus_PDE - k2 * AC_slash_cAMP_minus_PDE_slash_PDE_slash_PDE_cplx
   with k1 = 3.78e-15 litre^2 10^-6 mole^-1 second^-1, k2 = 6e-14 litre second^-1
   Best rates are from Conti et al Biochem 34 7979-7987 1995. Though these are for the Sertoli cell form, it looks like they carry nicely into alternatively spliced brain form. See Sette et al JBC 269:28 18271-18274 Km ~2 uM, Vmax est ~ 10 umol/min/mg for pure form. Brain protein is 93 kD but this was 67. So k3 ~10, k2 ~40, k1 ~4.2e-6
194. AC_slash_cAMP_minus_PDE_slash_PDE_2: AC_slash_cAMP_minus_PDE_slash_PDE_slash_PDE_cplx [geometry] => AC_slash_AMP [geometry_sbo_1_sbc_] + AC_slash_cAMP_minus_PDE [geometry]
   rate = k3 * AC_slash_cAMP_minus_PDE_slash_PDE_slash_PDE_cplx
   with k3 = 1.5e-14 litre second^-1
195. AC_slash_cAMP_minus_PDE_star__slash_PDE_star__1: cAMP [geometry] + AC_slash_cAMP_minus_PDE_star_ [geometry] <=> AC_slash_cAMP_minus_PDE_star__slash_PDE_star__slash_PDE_star__cplx [geometry]
   rate = k1 * cAMP * AC_slash_cAMP_minus_PDE_star_ - k2 * AC_slash_cAMP_minus_PDE_star__slash_PDE_star__slash_PDE_star__cplx
   with k1 = 7.56e-15 litre^2 10^-6 mole^-1 second^-1, k2 = 1.2e-13 litre second^-1
   This form has about twice the activity of the unphosphorylated form. See Sette et al JBC 269:28 18271-18274 1994. We\'ll ignore cGMP effects for now.
196. AC_slash_cAMP_minus_PDE_star__slash_PDE_star__2: AC_slash_cAMP_minus_PDE_star__slash_PDE_star__slash_PDE_star__cplx [geometry] => AC_slash_AMP [geometry_sbo_1_sbc_] + AC_slash_cAMP_minus_PDE_star_ [geometry]
   rate = k3 * AC_slash_cAMP_minus_PDE_star__slash_PDE_star__slash_PDE_star__cplx
   with k3 = 3e-14 litre second^-1
197. AC_slash_PDE1_slash_PDE1_1: cAMP [geometry] + AC_slash_PDE1 [geometry] <=> AC_slash_PDE1_slash_PDE1_slash_PDE1_cplx [geometry]
   rate = k1 * cAMP * AC_slash_PDE1 - k2 * AC_slash_PDE1_slash_PDE1_slash_PDE1_cplx
   with k1 = 3.14996e-16 litre^2 10^-6 mole^-1 second^-1, k2 = 1.0005e-14 litre second^-1
   Rate is 1/6 of the CaM stim form. We\'ll just reduce all lf k1, k2, k3 so that the Vmax goes down 1/6.
198. AC_slash_PDE1_slash_PDE1_2: AC_slash_PDE1_slash_PDE1_slash_PDE1_cplx [geometry] => AC_slash_AMP [geometry_sbo_1_sbc_] + AC_slash_PDE1 [geometry]
   rate = k3 * AC_slash_PDE1_slash_PDE1_slash_PDE1_cplx
   with k3 = 2.5005e-15 litre second^-1
199. AC_slash_CaM_dot_PDE1_slash_CaM_dot_PDE1_1: cAMP [geometry] + AC_slash_CaM_dot_PDE1 [geometry] <=> AC_slash_CaM_dot_PDE1_slash_CaM_dot_PDE1_slash_CaM_dot_PDE1_cplx [geometry]
   rate = k1 * cAMP * AC_slash_CaM_dot_PDE1 - k2 * AC_slash_CaM_dot_PDE1_slash_CaM_dot_PDE1_slash_CaM_dot_PDE1_cplx
   with k1 = 1.89e-15 litre^2 10^-6 mole^-1 second^-1, k2 = 6e-14 litre second^-1
   Max activity ~10umol/min/mg in presence of lots of CaM. Affinity is low, 40 uM. k3 = 10, k2 = 40, k1 = (50/40) / 6e5.
200. AC_slash_CaM_dot_PDE1_slash_CaM_dot_PDE1_2: AC_slash_CaM_dot_PDE1_slash_CaM_dot_PDE1_slash_CaM_dot_PDE1_cplx [geometry] => AC_slash_AMP [geometry_sbo_1_sbc_] + AC_slash_CaM_dot_PDE1 [geometry]
   rate = k3 * AC_slash_CaM_dot_PDE1_slash_CaM_dot_PDE1_slash_CaM_dot_PDE1_cplx
   with k3 = 1.5e-14 litre second^-1
201. PKM_slash_PKM_synthesis_slash_kenz_1: PKM_slash_AA_pool [geometry] + PKM_slash_PKM_synthesis [geometry] <=> PKM_slash_PKM_synthesis_slash_kenz_slash_kenz_cplx [geometry]
   rate = k1 * PKM_slash_AA_pool * PKM_slash_PKM_synthesis - k2 * PKM_slash_PKM_synthesis_slash_kenz_slash_kenz_cplx
   with k1 = 3.75003e-17 litre^2 10^-6 mole^-1 second^-1, k2 = 3e-16 litre second^-1
202. PKM_slash_PKM_synthesis_slash_kenz_2: PKM_slash_PKM_synthesis_slash_kenz_slash_kenz_cplx [geometry] => PKC_slash_PKM_minus_zeta [geometry] + PKM_slash_PKM_synthesis [geometry]
   rate = k3 * PKM_slash_PKM_synthesis_slash_kenz_slash_kenz_cplx
   with k3 = 7.5e-17 litre second^-1
203. PKM_slash_Ca_dot_detector_complex_slash_kenz_1: PKM_slash_PKM_activator [geometry] + PKM_slash_Ca_dot_detector_complex [geometry] <=> PKM_slash_Ca_dot_detector_complex_slash_kenz_slash_kenz_cplx [geometry]
   rate = k1 * PKM_slash_PKM_activator * PKM_slash_Ca_dot_detector_complex - k2 * PKM_slash_Ca_dot_detector_complex_slash_kenz_slash_kenz_cplx
   with k1 = 2.99997e-16 litre^2 10^-6 mole^-1 second^-1, k2 = 1.2e-15 litre second^-1
204. PKM_slash_Ca_dot_detector_complex_slash_kenz_2: PKM_slash_Ca_dot_detector_complex_slash_kenz_slash_kenz_cplx [geometry] => PKM_slash_PKM_synthesis [geometry] + PKM_slash_Ca_dot_detector_complex [geometry]
   rate = k3 * PKM_slash_Ca_dot_detector_complex_slash_kenz_slash_kenz_cplx
   with k3 = 3e-16 litre second^-1

Rules and equations
- PKC_minus_active = PKC_slash_PKC_minus_Ca_minus_memb_star_ + PKC_slash_PKC_minus_DAG_minus_memb_star_ + PKC_slash_PKM_minus_zeta
- CaMKII_slash_tot_CaM_CaMKII = CaMKII_slash_CaMKII_minus_CaM + CaMKII_slash_CaMKII_minus_thr286_star__minus_CaM
- CaMKII_slash_tot_autonomous_CaMKII = CaMKII_slash_CaMKII_minus_thr286 + CaMKII_slash_CaMKII_star__star__star_
- CaM_po_Ca_pc_n_minus_CaNAB = PP2B_slash_CaMCa4_minus_CaNAB + PP2B_slash_CaMCa3_minus_CaNAB + PP2B_slash_CaMCa2_minus_CANAB

This is Ajay_Bhalla_2004_PKM_Tuning (BioModels MODEL9089491423).

Publication: PMID 15548210 (part 4 of 4)